Reaction: S-adenosyl-L-homocysteine + H(+) + N,N-Dimethylornithine lipid = S-adenosyl-L-methionine + N-Methylornithine lipid
Mass and charge balanced.
Compounds:
- S-adenosyl-L-homocysteine (MNXM1102167; chebi:57856), C14H20N6O5S, charge 0, SMILES NC1=NC=NC2=C1N=CN2[C@@H]1O[C@H](CSCC[C@H]([NH3+])C(=O)[O-])[C@@H](O)[C@H]1O
- H(+) (MNXM1; mnx:PROTON), H, charge 1, SMILES [H+]
- N,N-Dimethylornithine lipid (MNXM743685; keggC:C21674), C11H18N2O5*2, charge 0, SMILES [*]C(=O)OC([*])CC(=O)NC(CCCN(C)C)C(=O)O
- S-adenosyl-L-methionine (MNXM1363767; chebi:59789), C15H23N6O5S, charge 1, SMILES C[S+](CC[C@H]([NH3+])C(=O)[O-])C[C@H]1O[C@@H](N2C=NC3=C2N=CN=C3N)[C@H](O)[C@@H]1O
- N-Methylornithine lipid (MNXM743684; keggC:C21673), C10H16N2O5*2, charge 0, SMILES [*]C(=O)OC([*])CC(=O)NC(CCCNC)C(=O)O

The same reaction in each source database:
- KEGG: S-Adenosyl-L-methionine + N-Methylornithine lipid <=> S-Adenosyl-L-homocysteine + N,N-Dimethylornithine lipid

Names: S-adenosyl-L-methionine:N-methylornithine-lipid N-methyltransferase; ornithine lipid N-methyltransferase
EC numbers: 2.1.1.344 (ornithine lipid N-methyltransferase)
Source identifiers: KEGG R11799
MetaNetX MNXR163493
